MCM7: innate immunity interactions
Curated in InnateDB. Organism: Homo sapiens.

- APP interacts with MCM7 (physical association). protein array, PMID 21832049
- Complex of 9 interactors (physical association). anti bait coimmunoprecipitation, epithelial cell, cervical cancer cell line, PMID 24299456
- IKBKG interacts with MCM7 (physical association). protein array, PMID 20098747
- MCM4 interacts with MCM7 (physical association). affinity chromatography technology, PMID 9099751; affinity chromatography technology, PMID 8798650; affinity chromatography technology, PMID 12207017; anti bait coimmunoprecipitation, PMID 22540012; anti bait coimmunoprecipitation, PMID 24299456; pull down, PMID 24299456
- MCM7 interacts with EGR1 (physical association; MCM7 dna). chromatin immunoprecipitation assay, lymphocyte, chronic myeloid leukemia cell line, PMID 20690147
- MCMBP interacts with MCM7 (physical association). anti bait coimmunoprecipitation, PMID 22540012; anti bait coimmunoprecipitation, PMID 24299456; affinity chromatography technology, PMID 25036637; pull down, PMID 24299456
- RNF2 interacts with MCM7 (physical association). anti bait coimmunoprecipitation, epithelial cell, prostate gland, PMID 24457600; affinity chromatography technology, PMID 24457600
- SNTA1 physically interacts with MCM7 (physical interaction). peptide array, PMID 15123239; unspecified method, PMID 15123239
- SUZ12 interacts with MCM7 (physical association). anti bait coimmunoprecipitation, epithelial cell, prostate gland, PMID 24457600; affinity chromatography technology, PMID 24457600